DNA Damage and Repair in Idiopathic Pulmonary Fibrosis
The Role of DNA Damage and Repair in Idiopathic Pulmonary Fibrosis. Jiahui Zhu, et al. Antioxidants (Basel). 2022 Nov;11(11):2292. PMC9687113, F2

Different pathways of DNA single-strand breaks repair. BER pathway: base damage is recognized by DNA glycosylases that are monofunctional, bifunctional, or Nei-like. APE1 immediately incises the DNA backbone 5′ to the abasic site to generate a gap, which is then filled by a DNA polymerase. The repair synthesis step then branches into two pathways, single-nucleotide-patch BER (SP-BER) and long-patch BER (LP-BER). They all consist of different enzymes. NER pathway: This repair pathway is divided into two branches due to different ways of sensing damage, in the GG-NER pathway, the damage sensor XPC probes the DNA for helix-distorting lesions, and RNA pol II indirectly detects the existence of damage in the other way. Next step, their pathway merges, and XPB and XPD verify the DNA damage. Finally, as with other pathways, a series of proteins perform damage cleavage and nick ligation. MMR pathway: Mispair is recognized by MutS homologs and then recruits MutL homologs and EXO1 exonuclease. Lastly, the daughter strand is excised, and the replicative DNA polymerases fill the gap. (By Figdraw).

Text mining of the figure suggests these Homo sapiens genes: MUTYH, PCNA, LIG1, POLB, LIG3, SSB, XPC, XPA, MSH2, MSH6, PMS2, EXO1
